Manganese lipoxygenase (Manganese lipoxygenase, P0CT92), Nakataea oryzae
============================================================

Lipid metabolism enzyme curated in SwissLipids (SLP:000001655). Curated reactions: 10.

1. 1 (9Z,12Z)-octadecadienoate + 1 O2 => 1 (11S)-hydroperoxy-(9Z,12Z)-octadecadienoate (RHEA:18994)
2. (9Z,12Z)-octadecadienoate + O2 => (9S)-hydroperoxy-(10E,12Z)-octadecadienoate (RHEA:30292)
3. 1 (9Z,12Z)-octadecadienoate + 1 O2 => 1 (13R)-hydroperoxy-(9Z,11E)-octadecadienoate (RHEA:51241)
4. 1 O2 + 1 (9Z,12Z,15Z)-octadecatrienoate => 1 (13R)-hydroperoxy-(9Z,11E,15Z)-octadecatrienoate (RHEA:51245)
5. 1 O2 + 1 (9Z,12Z,15Z)-octadecatrienoate => 1 (9S)-hydroperoxy-(10E,12Z,15Z)-octadecatrienoate (RHEA:51249)
6. 1 O2 + 1 (9Z,12Z,15Z)-octadecatrienoate => 1 (11R)-hydroperoxy-(9Z,12Z,15Z)-octadecatrienoate (RHEA:51253)
7. 1 (11S)-hydroperoxy-(9Z,12Z)-octadecadienoate => 1 (9S)-hydroperoxy-(10E,12Z)-octadecadienoate (RHEA:51277)
8. 1 (13R)-hydroperoxy-(9Z,11E)-octadecadienoate => 1 (9S)-hydroperoxy-(10E,12Z)-octadecadienoate (RHEA:51281)
9. 1 (11R)-hydroperoxy-(9Z,12Z,15Z)-octadecatrienoate => 1 (9S)-hydroperoxy-(10E,12Z,15Z)-octadecatrienoate (RHEA:51285)
10. 1 (11R)-hydroperoxy-(9Z,12Z,15Z)-octadecatrienoate => 1 (13R)-hydroperoxy-(9Z,11E,15Z)-octadecatrienoate (RHEA:51289)